Organism: Homo sapiens

Complexes listed under this subunit:
1. L8E864 x2, [this subunit] x2 [PDB; PDB:4d8p]

Subunit: Q5Y7D3